Organism: Xylella fastidiosa (strain 9a5c)

Sub-pathway: 5-aminolevulinate from L-glutamyl-tRNA(Glu)
Step 1 of 2: Glutamyl-tRNA reductase, gene hemA (XF_2648), UniProt Q9PA72, EC 1.2.1.70
  (S)-4-amino-5-oxopentanoate + tRNA(Glu) + NADP(+) = L-glutamyl-tRNA(Glu) + NADPH + H(+) [RHEA:12344]
  Evidence for the pathway: by sequence model
Step 2 of 2: Glutamate-1-semialdehyde 2,1-aminomutase, gene hemL (XF_2302), UniProt Q9PB43, EC 5.4.3.8
  (S)-4-amino-5-oxopentanoate = 5-aminolevulinate [RHEA:14265]
  Cofactors: pyridoxal 5'-phosphate
  Location: Cytoplasm
  Evidence for the pathway: by sequence model

Sub-pathway: coproporphyrinogen-III from 5-aminolevulinate
Step 2 of 4: Porphobilinogen deaminase, gene hemC (XF_1627), UniProt Q9PCX7, EC 2.5.1.61
  4 porphobilinogen + H2O = hydroxymethylbilane + 4 NH4(+) [RHEA:13185]
  Cofactors: dipyrromethane
Step 4 of 4: Uroporphyrinogen decarboxylase, gene hemE (XF_1332), UniProt Q9PDP7, EC 4.1.1.37
  uroporphyrinogen III + 4 H(+) = coproporphyrinogen III + 4 CO2 [RHEA:19865]
  Location: Cytoplasm
  Function: Catalyzes the decarboxylation of four acetate groups of uroporphyrinogen-III to yield coproporphyrinogen-III.
  Evidence for the pathway: by sequence model

Sub-pathway: protoporphyrinogen-IX from coproporphyrinogen-III (O2 route)
Step 1 of 1: Oxygen-dependent coproporphyrinogen-III oxidase, gene hemF (XF_0017), UniProt Q9PHC7, EC 1.3.3.3
  coproporphyrinogen III + O2 + 2 H(+) = protoporphyrinogen IX + 2 CO2 + 2 H2O [RHEA:18257]
  Cofactors: a divalent metal cation
  Location: Cytoplasm
  Function: Involved in the heme biosynthesis. Catalyzes the aerobic oxidative decarboxylation of propionate groups of rings A and B of coproporphyrinogen-III to yield the vinyl groups in protoporphyrinogen-IX.
  Evidence for the pathway: by sequence model

Pathway: protoporphyrin-IX biosynthesis (porphyrin-containing compound metabolism) in Xylella fastidiosa (strain 9a5c).
